Organism: Homo sapiens

Ligands in cell-cell communication lists:
1. TGM2 (Protein-glutamine gamma-glutamyltransferase 2): listed by Ramilowski 2015, iTALK; literature supported

Receptor: GPR56